One subsystem of Recon3D, a genome-scale metabolic model of Homo sapiens: 952 reactions and 90 genes (part 5 of 5).

- Trans-2-Methylbut-2-enoyl-CoA [mitochondria] ⇌ Trans-2-Methylbut-2-enoyl-CoA [cytosol]. Transport of 2-methylcrotonoyl-CoA into cytosol, encoded by DBI.
- ATP + CoA + Hexadecenoate (n-C16:1) → AMP + Hexadecenoyl-CoA (n-C16:1CoA) + Diphosphate in the mitochondria. Long-Chain-Fatty-Acid- Coenzyme A Ligase, encoded by ACSL4 or ACSL3 or ACSL1 or ACSL5 or ACSL6.
- Trans-2-Cis-8-Tetradecadienoyl Coenzyme A + H2O ⇌ (3S)-3-Hydroxy-Cis-8-Tetradecenoyl Coenzyme A in the mitochondria. Enoyl Coenzyme A Hydratase, encoded by ECHS1 or HADHA or EHHADH or HADHB.
- (3S)-3-Hydroxy-Cis-8-Tetradecenoyl Coenzyme A + NAD+ ⇌ 3-Oxo-Cis-8-Tetradecenoyl Coenzyme A + H+ + NADH in the mitochondria. 3-Hydroxyacyl Coenzyme A Dehydrogenase, encoded by HSD17B4 or EHHADH or HADH or HSD17B10.
- ATP + CoA + Succinate → AMP + Diphosphate + Succinyl-CoA in the cytosol. Activation of Succinate, no gene assigned.
- Decanoate (n-C10:0) [extracellular space] ⇌ Decanoate (n-C10:0) [cytosol]. Transport of Decanoate (n-C10:0) into the cell by diffusion, encoded by SLC27A2.
- Decanoate (n-C10:0) [cytosol] ⇌ Decanoate (n-C10:0) [endoplasmic reticulum]. Transport of Decanoate (n-C10:0) into the E.R. by diffusion, no gene assigned.
- Decanoate (n-C10:0) + H+ + NADPH + O2 → H2O + NADP+ + W-hydroxydecanoicacid in the endoplasmic reticulum. Fatty acid omega oxidation(MC10-->w-OHMC10)er, encoded by CYP4F2 and CYP4F3.
- W-hydroxydecanoicacid [endoplasmic reticulum] ⇌ W-hydroxydecanoicacid [cytosol]. Transport of w-hydroxydecanoic acid by diffusion, no gene assigned.
- H2O + 2 NAD+ + W-hydroxydecanoicacid → 3 H+ + 2 NADH + Sebacicacid in the cytosol. Fatty acid omega oxidation(w-OHMC10-->DC10)c, encoded by ADH5 and ALDH3A2.
- 3-Methylbut-2-enoyl-CoA + H2O → 3-Hydroxyisovaleryl Coenzyme A in the mitochondria. Fatty Acid Beta Oxidation (C5->C5Oh), Mitochondrial, no gene assigned.
- 3-Hydroxyisovaleryl Coenzyme A [mitochondria] ⇌ 3-Hydroxyisovaleryl Coenzyme A [cytosol]. Transport of 3-Hydroxyisovalerylcoa from Mitochondria into the Cytosol, encoded by DBI.
- Glutaryl-CoA mitochondria [mitochondria] ⇌ Glutaryl-CoA mitochondria [cytosol]. Transport of Glutaryl Coenzyme A from Mitochondria into Cytosol, encoded by DBI.
- H2O + Tetradecadienoyl Coenzyme A → CoA + H+ + Cia-5,8, Tetradecadienoic Acid in the cytosol. Hydrolysis of Tetradecadienoyl Coenzyme A to Cis-5, 8-Tetradecadienoic Acid, no gene assigned.
- Tridecanoyl Coenzyme A + H2O → Tridecanoic Acid + CoA + H+ in the cytosol. Palmitoyl Coenzyme A Hydrolase, encoded by ACOT7 or ACOT2 or BAAT or ACOT4 or ACOT1 or ACOT6 or LOC344967.
- 9E-Tetradecenoyl Coenzyme A + H2O → CoA + H+ + Tetradecenoate (n-C14:1) in the cytosol. Palmitoyl Coenzyme A Hydrolase, encoded by ACOT7 or ACOT2 or BAAT or ACOT4 or ACOT1 or ACOT6 or LOC344967.
- 7Z-Hexadecenoyl Coenzyme A + H2O → 7Z-Hexadecenoic Acid + CoA + H+ in the cytosol. Palmitoyl Coenzyme A Hydrolase, encoded by ACOT7 or ACOT2 or BAAT or ACOT4 or ACOT1 or ACOT6 or LOC344967.
- 13Z-Eicosenoyl Coenzyme A + H2O → 13Z-Eicosenoic Acid + CoA + H+ in the cytosol. Palmitoyl Coenzyme A Hydrolase, encoded by ACOT7 or ACOT2 or BAAT or ACOT4 or ACOT1 or ACOT6 or LOC344967.
- 9Z-Eicosenoyl Coenzyme A + H2O → 9Z-Eicosenoic Acid + CoA + H+ in the cytosol. Palmitoyl Coenzyme A Hydrolase, encoded by ACOT7 or ACOT2 or BAAT or ACOT4 or ACOT1 or ACOT6 or LOC344967.
- H+ + NADPH + O2 + Octanoate (n-C8:0) → 7-Hydroxy-Octanoate + H2O + NADP+ in the cytosol. Formation of 7-Hydroxy-Octanoate, no gene assigned.
- Tricosanoyl Coenzyme A + H2O → Tricosanoic Acid + CoA + H+ in the cytosol. Palmitoyl Coenzyme A Hydrolase, encoded by ACOT7 or ACOT2 or BAAT or ACOT4 or ACOT1 or ACOT6 or LOC344967.
- 11Z,14Z,17Z-Eicosatrienoyl Coenzyme A + H2O → 11Z,14Z,17Z-Eicosatrienoic Acid + CoA + H+ in the cytosol. Palmitoyl Coenzyme A Hydrolase, encoded by ACOT7 or ACOT2 or BAAT or ACOT4 or ACOT1 or ACOT6 or LOC344967.
- All-cis-12,15,18,21-tetracosatetraenoyl-CoA + 11 CoA + 11 H2O + 11 NAD+ + 7 O2 → 12 Acetyl-CoA + 7 Hydrogen peroxide + 11 H+ + 11 NADH in the peroxisome/glyoxysome. HMR 3053, no gene assigned.
- Tricosanoyl Coenzyme A + 10 CoA + 10 H2O + 10 NAD+ + 10 O2 → 10 Acetyl-CoA + 10 Hydrogen peroxide + 10 H+ + 10 NADH + Propanoyl-CoA in the peroxisome/glyoxysome. HMR 3056, no gene assigned.
- Docosanoyl Coenzyme A + FAD → Trans-docos-2-enoyl-CoA + FADH2 in the mitochondria. Medium-Chain Acyl Coenzyme A Dehydrogenase, encoded by ACADVL or ACADL or ACADM or ACAD9.
- Trans-docos-2-enoyl-CoA + H2O → 3-hydroxydocosanoyl-CoA (4-) in the mitochondria. Enoyl Coenzyme A Hydratase, encoded by HADHA or ECHS1.
- 3-hydroxydocosanoyl-CoA (4-) + NAD+ → 3-oxodocosanoyl-CoA(4-) + H+ + NADH in the mitochondria. 3-Hydroxyacyl Coenzyme A Dehydrogenase, encoded by HSD17B10 or HADHA or HADH.
- 3-oxodocosanoyl-CoA(4-) + CoA → Acetyl-CoA + Arachidyl coenzyme A in the mitochondria. Acetyl Coenzyme A C-Acyltransferase, encoded by HADHA or HADHB or ACAA2.
- 10Z-Heptadecenoyl Coenzyme A + H2O → 10Z-Heptadecenoic Acid + CoA + H+ in the cytosol. Palmitoyl Coenzyme A Hydrolase, encoded by ACOT7 or ACOT2 or BAAT or ACOT4 or ACOT1 or ACOT6 or LOC344967.
- 17Z-Hexacosenoyl Coenzyme A + O2 → Trans,Cis-2,17-Hexacosadienoyl Coenzyme A + Hydrogen peroxide in the peroxisome/glyoxysome. Acyl Coenzyme A Oxidase, encoded by ACOX3 or ACOX1.
- Trans,Cis-2,17-Hexacosadienoyl Coenzyme A + H2O → 3(S)-Hydroxy-Hexacosenoyl Coenzyme A in the peroxisome/glyoxysome. Enoyl Coenzyme A Hydratase, encoded by EHHADH.
- 3(S)-Hydroxy-Hexacosenoyl Coenzyme A + NAD+ → 3-Oxo-Hexacosenoyl Coenzyme A + H+ + NADH in the peroxisome/glyoxysome. 3-Hydroxyacyl Coenzyme A Dehydrogenase, encoded by EHHADH or HSD17B4.
- 3-Oxo-Hexacosenoyl Coenzyme A + CoA → Acetyl-CoA + Nervonyl coenzyme A in the peroxisome/glyoxysome. Acetyl Coenzyme A C-Acyltransferase, encoded by ACAA1 or MYO5B.
- 3 CoA + 3 H2O + 3 NAD+ + Nervonyl coenzyme A + 3 O2 → 3 Acetyl-CoA + 3 Hydrogen peroxide + 3 H+ + 3 NADH + Octadecenoyl-CoA (n-C18:1CoA) in the peroxisome/glyoxysome. Beta oxidation of long chain fatty acid, encoded by (HSD17B4 and ACAA1 and ACOX1) or (ACOX1 and ACAA1 and EHHADH) or (ACOX1 and HSD17B4 and ACAA1) or (ACAA1 and ACOX1 and EHHADH).
- O2 + Octadecenoyl-CoA (n-C18:1CoA) → Trans,Cis-Octadeca-2,9-Dienoyl Coenzyme A + Hydrogen peroxide in the peroxisome/glyoxysome. Acyl Coenzyme A Oxidase, encoded by ACOX3 or ACOX1.
- Trans,Cis-Octadeca-2,9-Dienoyl Coenzyme A + H2O → (S)-3-Hydroxyoleyleoyl Coenzyme A in the peroxisome/glyoxysome. Enoyl Coenzyme A Hydratase, encoded by EHHADH.
- (S)-3-Hydroxyoleyleoyl Coenzyme A + NAD+ → 3-Oxooleoyl Coenzyme A + H+ + NADH in the peroxisome/glyoxysome. 3-Hydroxyacyl Coenzyme A Dehydrogenase, encoded by EHHADH or HSD17B4.
- 3-Oxooleoyl Coenzyme A + CoA → 7Z-Hexadecenoyl Coenzyme A + Acetyl-CoA in the peroxisome/glyoxysome. Acetyl Coenzyme A C-Acyltransferase, encoded by ACAA1 or MYO5B.
- 7Z-Hexadecenoyl Coenzyme A + O2 → Trans,Cis-Hexadeca-2,7-Dienoyl Coenzyme A + Hydrogen peroxide in the peroxisome/glyoxysome. Acyl Coenzyme A Oxidase, encoded by ACOX3 or ACOX1.
- Trans,Cis-Hexadeca-2,7-Dienoyl Coenzyme A + H2O → (S)-3-Hydroxy-7-Hexadecenoyl Coenzyme A in the peroxisome/glyoxysome. Enoyl Coenzyme A Hydratase, encoded by EHHADH.
- (S)-3-Hydroxy-7-Hexadecenoyl Coenzyme A + NAD+ → 3-Oxo-7-Hexadecenoyl Coenzyme A + H+ + NADH in the peroxisome/glyoxysome. 3-Hydroxyacyl Coenzyme A Dehydrogenase, encoded by EHHADH or HSD17B4.
- 3-Oxo-7-Hexadecenoyl Coenzyme A + CoA → 5Z-Tetradecenoyl Coenzyme A + Acetyl-CoA in the peroxisome/glyoxysome. Acetyl Coenzyme A C-Acyltransferase, encoded by ACAA1 or MYO5B.
- 5Z-Tetradecenoyl Coenzyme A + O2 → Trans,Cis-Myristo-2,5-Dienoyl Coenzyme A + Hydrogen peroxide in the peroxisome/glyoxysome. Acyl Coenzyme A Oxidase, encoded by ACOX3 or ACOX1.
- Trans,Cis-Myristo-2,5-Dienoyl Coenzyme A + H2O → Cis-(3S)-Hydroxytetradec-5-Enoyl Coenzyme A in the peroxisome/glyoxysome. Enoyl Coenzyme A Hydratase, encoded by EHHADH.
- Cis-(3S)-Hydroxytetradec-5-Enoyl Coenzyme A + NAD+ → 3-Oxomyrist-5-Enoyl Coenzyme A + H+ + NADH in the peroxisome/glyoxysome. 3-Hydroxyacyl Coenzyme A Dehydrogenase, encoded by EHHADH or HSD17B4.
- 3-Oxomyrist-5-Enoyl Coenzyme A + CoA → Acetyl-CoA + 3-dodecenoyl CoA in the peroxisome/glyoxysome. Acetyl Coenzyme A C-Acyltransferase, encoded by ACAA1 or MYO5B.
- 3-dodecenoyl CoA → Trans-Dodec-2-enoyl-CoA in the peroxisome/glyoxysome. Isomerization (C12:1), Peroxisomal, encoded by EHHADH or ECI2.
- CoA + H2O + NAD+ + Nervonyl coenzyme A + O2 → Acetyl-CoA + 13-Docosenoyl Coenzyme A + Hydrogen peroxide + H+ + NADH in the peroxisome/glyoxysome. Fatty Acid Beta Oxidation (C24:1->C22:1), Peroxisomal, encoded by ACOX1 and EHHADH and HSD17B4 and ACAA1.
- CoA + 13-Docosenoyl Coenzyme A + H2O + NAD+ + O2 → Acetyl-CoA + 11-Eicosenoyl Coenzyme A + Hydrogen peroxide + H+ + NADH in the peroxisome/glyoxysome. Fatty Acid Beta Oxidation (C22:1->C20:1), Peroxisomal, encoded by ACOX1 and EHHADH and HSD17B4 and ACAA1.
- CoA + 11-Eicosenoyl Coenzyme A + H2O + NAD+ + O2 → Acetyl-CoA + Hydrogen peroxide + H+ + NADH + 9-Octadecenoyl Coenzyme A in the peroxisome/glyoxysome. Fatty Acid Beta Xoidation (C20:1->C18:1), Peroxisomal, encoded by ACOX1 and EHHADH and HSD17B4 and ACAA1.
- CoA + H2O + NAD+ + O2 + 9-Octadecenoyl Coenzyme A → Acetyl-CoA + Hydrogen peroxide + H+ + 7-Hexadecenoyl Coenzyme A + NADH in the peroxisome/glyoxysome. Fatty Acid Beta Xoidation (C18:1->C16:1), Peroxisomal, encoded by ACOX1 and EHHADH and HSD17B4 and ACAA1.
- CoA + H2O + 7-Hexadecenoyl Coenzyme A + NAD+ + O2 → Acetyl-CoA + Hydrogen peroxide + H+ + NADH + 5-Tetradecenoyl Coenzyme A in the peroxisome/glyoxysome. Fatty Acid Beta Xoidation (C16:1->C14:1), Peroxisomal, encoded by ACOX1 and EHHADH and HSD17B4 and ACAA1.
- CoA + H2O + NAD+ + O2 + 5-Tetradecenoyl Coenzyme A → Acetyl-CoA + 3-dodecenoyl CoA + Hydrogen peroxide + H+ + NADH in the peroxisome/glyoxysome. Fatty Acid Beta Xoidation (C14:1->C12:1), Peroxisomal, encoded by ACOX1 and EHHADH and HSD17B4 and ACAA1.
- Nervonyl coenzyme A + O2 → Trans,cis-2,15-tetracosadienoyl-CoA + Hydrogen peroxide in the peroxisome/glyoxysome. Acyl Coenzyme A Oxidase, encoded by ACOX3 or ACOX1.
- Trans,cis-2,15-tetracosadienoyl-CoA + H2O → 3(S)-hydroxy-cis-15-tetracosaenoyl-CoA in the peroxisome/glyoxysome. Enoyl Coenzyme A Hydratase, encoded by EHHADH.
- 3(S)-hydroxy-cis-15-tetracosaenoyl-CoA + NAD+ → 3-oxo-cis-15-tetracosaenoyl-CoA + H+ + NADH in the peroxisome/glyoxysome. 3-Hydroxyacyl Coenzyme A Dehydrogenase, encoded by EHHADH or HSD17B4.
- 3-oxo-cis-15-tetracosaenoyl-CoA + CoA → Cis-13-docosenoyl-CoA + Acetyl-CoA in the peroxisome/glyoxysome. Acetyl Coenzyme A C-Acyltransferase, encoded by ACAA1 or MYO5B.
- Cis-13-docosenoyl-CoA + O2 → Trans,cis-2,13-docosadienoyl-CoA + Hydrogen peroxide in the peroxisome/glyoxysome. Acyl Coenzyme A Oxidase, encoded by ACOX3 or ACOX1.
- Trans,cis-2,13-docosadienoyl-CoA + H2O → 3(S)-hydroxy-13cis-docosenoyl-CoA in the peroxisome/glyoxysome. Enoyl Coenzyme A Hydratase, encoded by EHHADH.
- 3(S)-hydroxy-13cis-docosenoyl-CoA + NAD+ → 3-oxo-13cis-docosenoyl-CoA + H+ + NADH in the peroxisome/glyoxysome. 3-Hydroxyacyl Coenzyme A Dehydrogenase, encoded by EHHADH or HSD17B4.
- 3-oxo-13cis-docosenoyl-CoA + CoA → 11-cis-eicosenoyl-CoA + Acetyl-CoA in the peroxisome/glyoxysome. Acetyl Coenzyme A C-Acyltransferase, encoded by ACAA1 or MYO5B.
- 11-cis-eicosenoyl-CoA + O2 → Trans,cis-2,11-eicosadienoyl-CoA + Hydrogen peroxide in the peroxisome/glyoxysome. Acyl Coenzyme A Oxidase, encoded by ACOX3 or ACOX1.
- Trans,cis-2,11-eicosadienoyl-CoA + H2O → 3(S)-hydroxy-11-cis-eicosenoyl-CoA in the peroxisome/glyoxysome. Enoyl Coenzyme A Hydratase, encoded by EHHADH.
- 3(S)-hydroxy-11-cis-eicosenoyl-CoA + NAD+ → 3-oxo-11-cis-eicosenoyl-CoA + H+ + NADH in the peroxisome/glyoxysome. 3-Hydroxyacyl Coenzyme A Dehydrogenase, encoded by EHHADH or HSD17B4.
- 3-oxo-11-cis-eicosenoyl-CoA + CoA → Acetyl-CoA + Octadecenoyl-CoA (n-C18:1CoA) in the peroxisome/glyoxysome. Acetyl Coenzyme A C-Acyltransferase, encoded by ACAA1 or MYO5B.
- 10Z-Heptadecenoyl Coenzyme A + 7 CoA + 6 FAD + 7 H2O + 7 NAD+ → 7 Acetyl-CoA + 6 FADH2 + 7 H+ + 7 NADH + Propanoyl-CoA in the mitochondria. HMR 3396, no gene assigned.
- 9Z-Heptadecenoyl Coenzyme A + 7 CoA + 6 FAD + 7 H2O + 7 NAD+ → 7 Acetyl-CoA + 6 FADH2 + 7 H+ + 7 NADH + Propanoyl-CoA in the mitochondria. HMR 3397, no gene assigned.
- 13Z-Octadecenoyl Coenzyme A + 8 CoA + 7 FAD + 8 H2O + 8 NAD+ → 9 Acetyl-CoA + 7 FADH2 + 8 H+ + 8 NADH in the mitochondria. Enoyl Coenzyme A Hydratase, encoded by ACAA1 or HSD17B10 or ACADVL or HADHA or ACADL or ACADM or ECHS1 or HADHB or HADH or ACAA2 or ACAD9.
- 9Z-Eicosenoyl Coenzyme A + 9 CoA + 8 FAD + 9 H2O + 9 NAD+ → 10 Acetyl-CoA + 8 FADH2 + 9 H+ + 9 NADH in the mitochondria. Enoyl Coenzyme A Hydratase, encoded by ACAA1 or HSD17B10 or ACADVL or HADHA or ACADL or ACADM or ECHS1 or HADHB or HADH or ACAA2 or ACAD9.
- Cis,cis-11,14-eicosadienoyl-CoA + 9 CoA + 7 FAD + 9 H2O + 9 NAD+ → 10 Acetyl-CoA + 7 FADH2 + 9 H+ + 9 NADH in the mitochondria. Enoyl Coenzyme A Hydratase, encoded by ACAA1 or HSD17B10 or ACADVL or HADHA or ACADL or ACADM or ECHS1 or HADHB or HADH or ACAA2 or ACAD9.
- 13Z,16Z-Docosadienoyl Coenzyme A + 10 CoA + 8 FAD + 10 H2O + 10 NAD+ → 11 Acetyl-CoA + 8 FADH2 + 10 H+ + 10 NADH in the mitochondria. Enoyl Coenzyme A Hydratase, encoded by ACAA1 or HSD17B10 or ACADVL or HADHA or ACADL or ACADM or ECHS1 or HADHB or HADH or ACAA2 or ACAD9.
- Formyl-CoA(4-) + H2O → CoA + Formate + H+ in the cytosol. Formyl coa hydrolase (EC 3.1.2.10), no gene assigned.
- Formate + NAD+ → CO2 + NADH in the cytosol. Formate dehydrogenase (EC 1.2.1.2), encoded by ALDH1L1.
- Chsterol c + Phosphatidylcholine (homo sapiens) → Lysophosphatidylcholine (homo sapiens) + Cholesterol ester (from FULLR2) in the extracellular space. Lecithin-cholesterol acyltransferase, encoded by LCAT.
- Diacylglycerol (homo sapiens) + H2O → Rtotal c + H+ + Monoacylglycerol 2 (homo sapiens) in the extracellular space. Lipase, extracellular, encoded by LIPC.
- H2O + Monoacylglycerol 2 (homo sapiens) → R total 2 position + Glycerol + H+ in the extracellular space. Lipase, extracellular, encoded by LIPC.
- Arachidonic acid + CoA + H+ → C20:4-CoA + H2O in the peroxisome/glyoxysome. Palmitoyl-CoA hydrolase Fatty acid elongation in mitochondria EC:3.1.2.22 EC:3.1.2.2, encoded by ACOT7 or ACOT2 or PPT1 or ACOT4 or ACOT1 or PPT2.
- H2O + Leukotriene C4 ER ⇌ L-Glutamate + Leukotriene D4 ER in the cytosol. (5-Glutamyl)-peptide:amino-acid 5-glutamyltransferase Arachidonic acid metabolism EC:2.3.2.2 (EC 3.4.19.14), encoded by (GGT5 or GGT1 or GGTLC1 or GGT2P or LOC102724197 or GGT7 or GGT6) or ((GGT5 or GGT1 or GGTLC1 or GGT2P or LOC102724197 or GGT7 or GGT6) and GGTLC2).
- 3S-Hydroxyhexadecanoyl Coenzyme A + NAD+ → 3-Oxohexadecanoyl-CoA + H+ + NADH in the mitochondria. (S)-3-Hydroxyhexadecanoyl Coenzyme A:NAD+ Oxidoreductase, encoded by HADHA and EHHADH and HADH.
- 3-Oxohexadecanoyl-CoA + CoA → Acetyl-CoA + Tetradecanoyl-CoA (n-C14:0CoA) in the mitochondria. Acetyl-CoA C-acyltransferase (C16:0) (EC 2.3.1.9, 2.3.1.16, 2.3.1.155), encoded by (ACAA2 and HADHB) or (HADHB and ACAA1).
- ATP + CoA + Octadecenoate (n-C18:1) → AMP + Octadecenoyl-CoA (n-C18:1CoA) + Diphosphate in the endoplasmic reticulum. EC:6.2.1.3, encoded by ACSL4 or ACSL3 or ACSBG2 or SLC27A2 or ACSL1 or ACSL6 or ACSL5.
- ATP + CoA + Linoleic acid (all cis C18:2) n-6 → AMP + Linoleic coenzyme A + Diphosphate in the endoplasmic reticulum. EC:6.2.1.3, encoded by ACSL4 or ACSL3 or ACSBG2 or SLC27A2 or ACSL1 or ACSL6 or ACSL5.
- L-Carnitine + Linoleic coenzyme A → CoA + Linoleyl carnitine in the endoplasmic reticulum. Palmitoyl-CoA:L-carnitine O-palmitoyltransferase Fatty acid metabolism EC:2.3.1.21, encoded by CPT1A and CPT2.
- ATP + CoA + Alpha-Linolenic acid, C18:3, n-3 → AMP + Gamma-linolenoyl-CoA + Diphosphate in the endoplasmic reticulum. EC:6.2.1.3, encoded by ACSL4 or ACSL3 or ACSBG2 or SLC27A2 or ACSL1 or ACSL6 or ACSL5.
- ATP + CoA + Timnodonic acid C20:5, n-3 → AMP + Diphosphate + Timnodonyl coenzyme A in the endoplasmic reticulum. Long-Chain-Fatty-Acid- Coenzyme A Ligase, encoded by SLC27A2 or ACSL4 or ACSL3 or ACSL1 or ACSL5 or ACSL6.
- 3-oxo-tetracosa-9,12,15,18-all-cis-tetraenoyl-CoA + H+ + NADPH ⇌ 3(S)-hydroxy-tetracosa-12,15,18,21-all-cis-tetraenoyl-CoA + NADP+ in the cytosol. RE3154, no gene assigned.
- 3-oxo-tetracosa-12,15,18,21-all-cis-tetraenoyl-CoA + H+ + NADPH ⇌ 3(S)-hydroxy-tetracosa-12,15,18,21-all-cis-tetraenoyl-CoA + NADP+ in the cytosol. RE3175, no gene assigned.
- 3(S)-hydroxy-tetracosa-12,15,18,21-all-cis-tetraenoyl-CoA ⇌ Trans,cis,cis,cis,cis-2,12,15,18,21-tetracosapentaenoyl-CoA + H2O in the cytosol. RE3176, no gene assigned.
- Trans,cis,cis,cis,cis-2,12,15,18,21-tetracosapentaenoyl-CoA + H+ + NADPH ⇌ All-cis-12,15,18,21-tetracosatetraenoyl-CoA + NADP+ in the cytosol. RE3173, no gene assigned.
- All-cis-12,15,18,21-tetracosatetraenoyl-CoA + H2O → 12Z,15Z,18Z,21Z-Tetracosatetraenoic Acid + CoA + H+ in the cytosol. Palmitoyl Coenzyme A Hydrolase, encoded by ACOT7 or ACOT2 or BAAT or ACOT4 or ACOT1 or ACOT6 or LOC344967.
- O2 + Tetracosapentaenoyl coenzyme A, n-6 → Trans-2-All-Cis-6,9,12,15,18-Tetracosahexaenoyl Coenzyme A + Hydrogen peroxide in the peroxisome/glyoxysome. Acyl Coenzyme A Oxidase, encoded by ACOX3 or ACOX2 or ACOX1.
- Trans-2-All-Cis-6,9,12,15,18-Tetracosahexaenoyl Coenzyme A + H2O ⇌ 3(S)-Hydroxy-Tetracosa-6,9,12,15,18-All-Cis-Pentaenoyl Coenzyme A in the peroxisome/glyoxysome. Enoyl Coenzyme A Hydratase, encoded by EHHADH.
- 3(S)-Hydroxy-Tetracosa-6,9,12,15,18-All-Cis-Pentaenoyl Coenzyme A + NAD+ ⇌ 3-oxo-all-cis-6,9,12,15,18-tetracosapentaenoyl-CoA + H+ + NADH in the peroxisome/glyoxysome. 3-Hydroxyacyl Coenzyme A Dehydrogenase, encoded by HSD17B4 or EHHADH.
- ATP + CoA + Tetracosapentaenoic acid, n-6 → AMP + Diphosphate + Tetracosapentaenoyl coenzyme A, n-6 in the endoplasmic reticulum. Long-Chain-Fatty-Acid- Coenzyme A Ligase, encoded by SLC27A2 or ACSL4 or ACSL3 or ACSL1 or ACSL5 or ACSL6.
- Electron transfer flavoprotein oxidized + FADH2 → Electron transfer flavoprotein reduced + FAD in the mitochondria. Electron transfer flavoprotein, encoded by (ETFB and ETFA) or (ETFB and ETFA).
- Electron transfer flavoprotein reduced + Ubiquinone-10 → Electron transfer flavoprotein oxidized + Ubiquinol-10 in the mitochondria. Electron transfer flavoprotein-ubiquinone oxidoreductase, encoded by ETFDH.
- ATP + CoA + Hexadecanoate (n-C16:0) → AMP + Palmitoyl-CoA (n-C16:0CoA) + Diphosphate in the cytosol. Fatty acid  CoA ligase  hexadecanoate (EC 6.2.1.3), encoded by ACSL3 or ACSL5 or ACSL1 or ACSL3 or ACSL4 or ACSBG2.
- H2O + Palmitoyl-CoA (n-C16:0CoA) → CoA + H+ + Hexadecanoate (n-C16:0) in the cytosol. Fatty-acid-CoA thioesterase (hexadecanoate) (EC 3.1.2.22, 3.1.2.2), no gene assigned.
- ATP + CoA + Heptadecanoate C170 → AMP + Heptadecanoyl coa + Diphosphate in the cytosol. Fatty-acid--CoA ligase, encoded by ACSL4 or ACSL1 or ACSL3 or ACSL3.
- H2O + Heptadecanoyl coa → CoA + H+ + Heptadecanoate C170 in the cytosol. Palmitoyl Coenzyme A Hydrolase, encoded by ACOT7 or ACOT2 or BAAT or ACOT4 or ACOT1 or ACOT6 or LOC344967.
- ATP + CoA + Linoleic acid (all cis C18:2) n-6 → AMP + Linoleic coenzyme A + Diphosphate in the cytosol. Linoleic acid:CoA ligase (AMP-forming) (EC 6.2.1.3), encoded by ACSL1 or ACSL4 or ACSBG2 or ACSL3.
- H2O + Linoleic coenzyme A → CoA + H+ + Linoleic acid (all cis C18:2) n-6 in the cytosol. Linoleoyl-CoA hydrolase (18:2(9Z,12Z)) (EC 3.1.2.2), encoded by ACOT7 or ACOT2 or BAAT or ACOT4 or ACOT1 or ACOT6 or LOC344967.
- H+ + Linoleic acid (all cis C18:2) n-6 + NADPH + O2 → 9(10)-EpOME + H2O + NADP+ in the cytosol. Formation of 9 (10)-Epome, encoded by CYP2D6.
- H+ + Linoleic coenzyme A + Malonyl CoA → 3-oxoeicosa-cis,cis-11,14-dienoyl-CoA + CO2 + CoA in the cytosol. RE3161, encoded by ELOVL4 or ELOVL6 or ELOVL5 or ELOVL2.
- 3-oxoeicosa-cis,cis-11,14-dienoyl-CoA + H+ + NADPH ⇌ (3S)-hydroxy-eicosa-cis,cis-11,14-dienoyl-CoA + NADP+ in the cytosol. RE3162, no gene assigned.
- (3S)-hydroxy-eicosa-cis,cis-11,14-dienoyl-CoA ⇌ Trans,cis,cis-2,11,14-eicosatrienoyl-CoA + H2O in the cytosol. RE3163, no gene assigned.
- Trans,cis,cis-2,11,14-eicosatrienoyl-CoA + H2O → CoA + Trans,Cis,Cis-2,11,14-Eicosatrienoic Acid + H+ in the cytosol. Hydrolysis of Trans, Cis, Cis-2, 11, 14-Eicosatrienoyl Coenzyme A to Trans, Cis, Cis-2, 11, 14-Eicosatrienoic Acid, encoded by ACOT1 or ACOT7 or ACOT11 or ACOT13.
- Trans,cis,cis-2,11,14-eicosatrienoyl-CoA + H+ + NADPH ⇌ Cis,cis-11,14-eicosadienoyl-CoA + NADP+ in the cytosol. RE3164, no gene assigned.
- Cis,cis-11,14-eicosadienoyl-CoA + H2O → 11Z,14Z-Eicosadienoic Acid + CoA + H+ in the cytosol. Palmitoyl Coenzyme A Hydrolase, encoded by ACOT7 or ACOT2 or BAAT or ACOT4 or ACOT1 or ACOT6 or LOC344967.
- Cis,cis-11,14-eicosadienoyl-CoA + H2O → CoA + Cis,Cis-11,14-Eicosadienoic Acid + H+ in the cytosol. Acylcoa Hydrolase, Cis, Cis-11, 14-Eicosadienoyl Coenzyme A, no gene assigned.
- ATP + CoA + Linoelaidic acid (all trans C18:2) → AMP + Linoelaidyl coenzyme A + Diphosphate in the cytosol. Fatty-acid--CoA ligase, encoded by ACSL1.
- H2O + Linoelaidyl coenzyme A → CoA + H+ + Linoelaidic acid (all trans C18:2) in the cytosol. Palmitoyl Coenzyme A Hydrolase, encoded by ACOT7 or ACOT2 or BAAT or ACOT4 or ACOT1 or ACOT6 or LOC344967.
- ATP + CoA + Gamma-linolenic acid → AMP + Gamma-linolenoyl-CoA + Diphosphate in the cytosol. Gamma-Linolenic acid:CoA ligase (AMP-forming), encoded by ACSL1 or ACSL4 or ACSL3 or ACSBG2 or ACSL6 or ACSL5.
- H+ + Gamma-linolenoyl-CoA + Malonyl CoA → 3-oxo-dihomo-gama-linolenoyl-CoA + CO2 + CoA in the cytosol. RE3103, encoded by ELOVL4 or ELOVL6 or ELOVL5 or ELOVL2.
- H2O + Gamma-linolenoyl-CoA → CoA + H+ + Gamma-linolenic acid in the cytosol. Gamma-Linolenoyl-CoA hydrolase (18:3(6Z,9Z,12Z)) (EC 3.1.2.2), encoded by ACOT7 or ACOT2 or BAAT or ACOT4 or ACOT1 or ACOT6 or LOC344967.
- ATP + CoA + Stearidonic acid C18:4, n-3 → AMP + Diphosphate + Stearidonyl coenzyme A in the cytosol. Fatty-acid--CoA ligase, encoded by ACSL1.
- H+ + Malonyl CoA + Stearidonyl coenzyme A → 3-keto-eicosa-8,11,14,17-all-cis-tetraenoyl-CoA + CO2 + CoA in the cytosol. RE3110, encoded by ELOVL4 or ELOVL6 or ELOVL5 or ELOVL2.
- 3-keto-eicosa-8,11,14,17-all-cis-tetraenoyl-CoA + H+ + NADPH ⇌ 3(S)-hydroxy-all-cis-8,11,14,17-eicosatetraenoyl-CoA + NADP+ in the cytosol. RE3112, no gene assigned.
- 3(S)-hydroxy-all-cis-8,11,14,17-eicosatetraenoyl-CoA ⇌ Eicosa-2E,8Z,11Z,14Z,17Z-pentaenoyl-CoA + H2O in the cytosol. RE3113, no gene assigned.
- Eicosa-2E,8Z,11Z,14Z,17Z-pentaenoyl-CoA + H+ + NADPH ⇌ Eicosatetranoyl coenzyme A + NADP+ in the cytosol. RE3106, no gene assigned.
- Eicosatetranoyl coenzyme A + H+ + Malonyl CoA → 3-oxo-docosa-10,13,16,19-all-cis-tetraenoyl-CoA + CO2 + CoA in the cytosol. RE3170, encoded by ELOVL4 or ELOVL6 or ELOVL5 or ELOVL2.
- 3-oxo-docosa-10,13,16,19-all-cis-tetraenoyl-CoA + H+ + NADPH ⇌ 3(S)-hydroxy-docosa-10,13,16,19-all-cis-tetraenoyl-CoA + NADP+ in the cytosol. RE3171, no gene assigned.
- 3(S)-hydroxy-docosa-10,13,16,19-all-cis-tetraenoyl-CoA ⇌ Trans,cis,cis,cis,cis-2,10,13,16,19-docosapentaenoyl-CoA + H2O in the cytosol. RE3172, no gene assigned.
- Trans,cis,cis,cis,cis-2,10,13,16,19-docosapentaenoyl-CoA + H+ + NADPH ⇌ All-cis-10,13,16,19-docosatetraenoyl-CoA + NADP+ in the cytosol. RE3169, no gene assigned.
- All-cis-10,13,16,19-docosatetraenoyl-CoA + H+ + Malonyl CoA → 3-oxo-tetracosa-12,15,18,21-all-cis-tetraenoyl-CoA + CO2 + CoA in the cytosol. RE3174, encoded by ELOVL4 or ELOVL6 or ELOVL5 or ELOVL2.
- All-cis-10,13,16,19-docosatetraenoyl-CoA + H2O → 10Z,13Z,16Z,19Z-Docosatetraenoic Acid + CoA + H+ in the cytosol. Palmitoyl Coenzyme A Hydrolase, encoded by ACOT7 or ACOT2 or BAAT or ACOT4 or ACOT1 or ACOT6 or LOC344967.
- Eicosatetranoyl coenzyme A + H2O → CoA + Eicosatetranoic acid + H+ in the cytosol. Palmitoyl Coenzyme A Hydrolase, encoded by ACOT7 or ACOT2 or BAAT or ACOT4 or ACOT1 or ACOT6 or LOC344967.
- ATP + CoA + Eicosatetranoic acid → AMP + Eicosatetranoyl coenzyme A + Diphosphate in the cytosol. Fatty-acid--CoA ligase, encoded by ACSL1.
- H2O + Stearidonyl coenzyme A → CoA + H+ + Stearidonic acid C18:4, n-3 in the cytosol. Palmitoyl Coenzyme A Hydrolase, encoded by ACOT7 or ACOT2 or BAAT or ACOT4 or ACOT1 or ACOT6 or LOC344967.
- ATP + CoA + 8 H+ + Stearidonic acid C18:4, n-3 → AMP + Diphosphate + Stearoyl-CoA (n-C18:0CoA) in the cytosol. Long-Chain-Fatty-Acid---Coa Ligase, encoded by ACSL4 or ACSL3 or ACSBG2 or SLC27A2 or ACSL1 or ACSL6 or ACSL5.
- Arachidonic acid + ATP + CoA → AMP + C20:4-CoA + Diphosphate in the cytosol. Fatty-acid--CoA ligase (EC 6.2.1.15), encoded by ACSL3 or ACSL3 or ACSL1 or ACSL4 or ACSL4 or ACSBG2.
- C20:4-CoA + H2O → Arachidonic acid + CoA + H+ in the cytosol. Palmitoyl Coenzyme A Hydrolase, encoded by ACOT7 or ACOT2 or BAAT or ACOT4 or ACOT1 or ACOT6 or LOC344967.
- C20:4-CoA + H+ + Malonyl CoA → 3-oxo-docosa-7,10,13,16-all-cis-tetraenoyl-CoA + CO2 + CoA in the cytosol. RE3151, encoded by ELOVL4 or ELOVL6 or ELOVL5 or ELOVL2.
- 3-oxo-docosa-7,10,13,16-all-cis-tetraenoyl-CoA + H+ + NADPH ⇌ 3(S)-hydroxy-docosa-7,10,13,16-all-cis-tetraenoyl-CoA + NADP+ in the cytosol. RE3152, no gene assigned.
- 3(S)-hydroxy-docosa-7,10,13,16-all-cis-tetraenoyl-CoA ⇌ 2E,7Z,10Z,13Z,16Z-docosapentaenoyl-CoA + H2O in the cytosol. RE3153, no gene assigned.
- ATP + CoA + Timnodonic acid C20:5, n-3 → AMP + Diphosphate + Timnodonyl coenzyme A in the cytosol. Fatty-acid--CoA ligase, encoded by ACSL1.
- H+ + Malonyl CoA + Timnodonyl coenzyme A → 3-oxo-docosa-7,10,13,16,19-all-cis-pentaenoyl-CoA + CO2 + CoA in the cytosol. RE3120, encoded by ELOVL4 or ELOVL6 or ELOVL5 or ELOVL2.
- 3-oxo-docosa-7,10,13,16,19-all-cis-pentaenoyl-CoA + H+ + NADPH ⇌ 3(S)-hydroxy-docosa-7,10,13,16,19-all-cis-pentaenoyl-CoA + NADP+ in the cytosol. RE3121, no gene assigned.
- 3(S)-hydroxy-docosa-7,10,13,16,19-all-cis-pentaenoyl-CoA ⇌ 2-trans-7,10,13,16,19-all-cis-docosahexaenoyl-CoA + H2O in the cytosol. RE3122, no gene assigned.
- 2-trans-7,10,13,16,19-all-cis-docosahexaenoyl-CoA + H+ + NADPH ⇌ Clupanodonyl CoA + NADP+ in the cytosol. RE3119, no gene assigned.
- Clupanodonyl CoA + H2O → Clupanodonic acid + CoA + H+ in the cytosol. Palmitoyl Coenzyme A Hydrolase, encoded by ACOT7 or ACOT2 or BAAT or ACOT4 or ACOT1 or ACOT6 or LOC344967.
- ATP + Clupanodonic acid + CoA → AMP + Clupanodonyl CoA + Diphosphate in the cytosol. Fatty-acid--CoA ligase, encoded by ACSL1.
- H2O + Timnodonyl coenzyme A → CoA + H+ + Timnodonic acid C20:5, n-3 in the cytosol. Palmitoyl Coenzyme A Hydrolase, encoded by ACOT7 or ACOT2 or BAAT or ACOT4 or ACOT1 or ACOT6 or LOC344967.
- ATP + CoA + Docosa-4,7,10,13,16-pentaenoic acid (n-6) → AMP + Docosa-4,7,10,13,16-pentaenoyl coenzyme A + Diphosphate in the cytosol. Fatty-acid--CoA ligase, encoded by ACSL1.
- Docosa-4,7,10,13,16-pentaenoyl coenzyme A + H2O → CoA + Docosa-4,7,10,13,16-pentaenoic acid (n-6) + H+ in the cytosol. Palmitoyl Coenzyme A Hydrolase, encoded by ACOT7 or ACOT2 or BAAT or ACOT4 or ACOT1 or ACOT6 or LOC344967.
- ATP + CoA + Tetracosapentaenoic acid, n-6 → AMP + Diphosphate + Tetracosapentaenoyl coenzyme A, n-6 in the cytosol. Fatty-acid--CoA ligase, encoded by ACSL1.
- H2O + Tetracosapentaenoyl coenzyme A, n-6 → CoA + H+ + Tetracosapentaenoic acid, n-6 in the cytosol. Palmitoyl Coenzyme A Hydrolase, encoded by ACOT7 or ACOT2 or BAAT or ACOT4 or ACOT1 or ACOT6 or LOC344967.
- 3 CoA + 3 H2O + 3 NAD+ + 2 O2 + Pristanoyl-CoA; 2,6,10,14-tetramethylpentadecanoyl-CoA → Acetyl-CoA + 4,8 dimethylnonanoyl-CoA + 2 Hydrogen peroxide + 3 H+ + 3 NADH + 2 Propanoyl-CoA in the peroxisome/glyoxysome. Peroxisomal lumped long chain fatty acid oxidation, encoded by HSD17B4 and ACOX3 and ACAA1 and EHHADH.
- 2-Oxoglutarate + O2 + Phytanoyl-CoA(4-) → CO2 + 2-Hydroxyphytanoyl-CoA + Succinate in the peroxisome/glyoxysome. Phytanoyl-CoA dioxygenase, peroxisomal (EC 1.14.11.18), encoded by PHYH.
- H2O + NAD+ + 2-Hydroxyphytanoyl-CoA → Formyl-CoA(4-) + 2 H+ + NADH + Pristanic acid in the peroxisome/glyoxysome. Fatty acid alpha oxidation(2-Hydroxyphytanoyl-CoA)(nad)x, encoded by HACL1 and ALDH3A2.
- H2O + NAD+ + Pristanal c ⇌ 2 H+ + NADH + Pristanic acid in the peroxisome/glyoxysome. Long-Chain-Aldehyde Dehydrogenase, no gene assigned.
- ATP + CoA + Pristanic acid → (2R)-pristanoyl-CoA + AMP + Diphosphate in the peroxisome/glyoxysome. RE3079X, encoded by SLC27A2.
- (2S)-Pristanoyl Coenzyme A ⇌ (2R)-pristanoyl-CoA in the peroxisome/glyoxysome. Alpha-Methylacyl Coenzyme A Racemase, encoded by AMACR.
- (2R)-pristanoyl-CoA ⇌ Pristanoyl-CoA; 2,6,10,14-tetramethylpentadecanoyl-CoA in the peroxisome/glyoxysome. Alpha-Methylacyl Coenzyme A Racemase, encoded by AMACR.
- CoA + H2O + NAD+ + O2 + Pristanoyl-CoA; 2,6,10,14-tetramethylpentadecanoyl-CoA → Hydrogen peroxide + H+ + NADH + Propanoyl-CoA + 4,8,12-Trimethyl Tridecanoyl Coenzyme A in the peroxisome/glyoxysome. Fatty Acid Beta Oxidation (C15Br->C13Br), Peroxisomal, encoded by ACOX3 and EHHADH and HSD17B4 and ACAA1.
- CoA + H2O + NAD+ + O2 + 4,8,12-Trimethyl Tridecanoyl Coenzyme A → Acetyl-CoA + Hydrogen peroxide + H+ + NADH + 2,6,10-Trimethyl Undecanoyl Coenzyme A in the peroxisome/glyoxysome. Fatty Acid Beta Oxidation (C13Br->C11Br), Peroxisomal, encoded by ACOX3 and EHHADH and HSD17B4 and ACAA1.
- CoA + H2O + H+ + NAD+ + O2 + 2,6,10-Trimethyl Undecanoyl Coenzyme A → 4,8 dimethylnonanoyl-CoA + Hydrogen peroxide + NADH + Propanoyl-CoA in the peroxisome/glyoxysome. Fatty Acid Beta Oxidation (C11Br->C9Br), Peroxisomal, encoded by ACOX3 and EHHADH and HSD17B4 and ACAA1.
- H2O + Pristanoyl-CoA; 2,6,10,14-tetramethylpentadecanoyl-CoA → CoA + H+ + Pristanic acid in the peroxisome/glyoxysome. Peroxisomal acyl-CoA thioesterase, encoded by ACOT2.
- ATP + CoA + Pristanic acid → AMP + Diphosphate + Pristanoyl-CoA; 2,6,10,14-tetramethylpentadecanoyl-CoA in the peroxisome/glyoxysome. Fatty acid activation(C15)x, encoded by SLC27A2.
- ATP + CoA + Pristanic acid → (2S)-Pristanoyl Coenzyme A + AMP + Diphosphate in the peroxisome/glyoxysome. Long-Chain-Fatty-Acid- Coenzyme A Ligase, encoded by SLC27A2 or ACSL4 or ACSL3 or ACSL1 or ACSL5 or ACSL6.
- (2S)-Pristanoyl Coenzyme A + O2 → Trans-2,3-Dehydropristanoyl Coenzyme A + Hydrogen peroxide in the peroxisome/glyoxysome. Acyl Coenzyme A Oxidase, encoded by ACOX3 or ACOX2 or ACOX1.
- Trans-2,3-Dehydropristanoyl Coenzyme A + H2O ⇌ 3(R)-Hydroxy-Pristanoyl Coenzyme A in the peroxisome/glyoxysome. Enoyl Coenzyme A Hydratase, encoded by EHHADH.
- 3(R)-Hydroxy-Pristanoyl Coenzyme A + NAD+ ⇌ 3-Oxopristanoyl Coenzyme A + H+ + NADH in the peroxisome/glyoxysome. 3-Hydroxyacyl Coenzyme A Dehydrogenase, encoded by HSD17B4 or EHHADH.
- 3-Oxopristanoyl Coenzyme A + CoA → Propanoyl-CoA + 4,8,12-Trimethyl Tridecanoyl Coenzyme A in the peroxisome/glyoxysome. 4, 8, 12-Trimethyltridecanoyl Coenzyme A:Propanoyl Coenzyme A C2-4, 8, 12-Trimethyltridecanoyltransferase, encoded by ACAA1 or MYO5B.
- 2-Hydroxyphytanoyl-CoA → Formyl-CoA(4-) + Pristanal c in the peroxisome/glyoxysome. 2-Hydroxyphytanoyl Coenzyme A Lyase, encoded by HYAL6P.
- H2O + NADP+ + 2-Hydroxyphytanoyl-CoA → Formyl-CoA(4-) + 2 H+ + NADPH + Pristanic acid in the peroxisome/glyoxysome. Fatty acid alpha oxidation(2-Hydroxyphytanoyl-CoA)(nadp)x, encoded by HACL1 and ALDH3A2.
- H2O + Phytanoyl-CoA(4-) → CoA + H+ + Phytanic acid in the peroxisome/glyoxysome. Peroxisomal acyl-CoA thioesterase, encoded by ACOT2.
- ATP + CoA + Phytanic acid → AMP + Phytanoyl-CoA(4-) + Diphosphate in the peroxisome/glyoxysome. Phyt fatty acid activation (EC 6.2.1.24), encoded by SLC27A2.
- ATP + CoA + Hexadecenoate (n-C16:1) → AMP + Trans-Hexadec-2-enoyl-CoA + Diphosphate in the cytosol. EC:6.2.1.3, encoded by ACSL4 or ACSL3 or ACSBG2 or SLC27A2 or ACSL1 or ACSL6 or ACSL5.
- Acetyl-CoA + ATP + Bicarbonate → ADP + H+ + Malonyl CoA + Phosphate in the cytosol. Acetyl-CoA carboxylase (EC 6.4.1.2), encoded by ACACA or ACACA or (ACACA and ACACB) or (ACACA and ACACB) or ACACA or (ACACB and ACACA) or (ACACA and ACACB) or ACACA or (ACACA and ACACB) or ACACA.
- H+ + Malonyl CoA → Acetyl-CoA + CO2 in the cytosol. Malonyl-CoA Decarboxylase cytoplasmic (EC 4.1.1.9), encoded by MLYCD.
- H2O + Pentadecanoyl Coenzyme A → CoA + H+ + Pentadecanoate C150 in the cytosol. Palmitoyl Coenzyme A Hydrolase, encoded by ACOT7 or ACOT2 or BAAT or ACOT4 or ACOT1 or ACOT6 or LOC344967.
- ATP + CoA + Pentadecanoate C150 → AMP + Diphosphate + Pentadecanoyl Coenzyme A in the cytosol. Fatty-acid--CoA ligase, encoded by ACSL4 or ACSL1 or ACSL3 or ACSL3.
- H2O + Hexacosanoyl CoA n C260CoA → CoA + H+ + Hexacosanoate n C260 in the cytosol. Palmitoyl Coenzyme A Hydrolase, encoded by ACOT7 or ACOT2 or BAAT or ACOT4 or ACOT1 or ACOT6 or LOC344967.
- ATP + CoA + Hexacosanoate n C260 → AMP + Hexacosanoyl CoA n C260CoA + Diphosphate in the cytosol. Fatty-acid--CoA ligase (n-C26:0), encoded by ACSL1.
- Adrenic acid + ATP + CoA → Adrenyl coenzyme A + AMP + Diphosphate in the cytosol. Fatty-acid--CoA ligase, encoded by ACSL1.
- Adrenyl coenzyme A + H2O → Adrenic acid + CoA + H+ in the cytosol. Palmitoyl Coenzyme A Hydrolase, encoded by ACOT7 or ACOT2 or BAAT or ACOT4 or ACOT1 or ACOT6 or LOC344967.
- ATP + CoA + Cervonic acid, C22:6 n-3 → AMP + Cervonyl coenzyme A + Diphosphate in the cytosol. Fatty-acid--CoA ligase, encoded by ACSL1.
- Cervonyl coenzyme A + H2O → CoA + Cervonic acid, C22:6 n-3 + H+ in the cytosol. Palmitoyl Coenzyme A Hydrolase, encoded by ACOT7 or ACOT2 or BAAT or ACOT4 or ACOT1 or ACOT6 or LOC344967.
- ATP + CoA + Tetracosatetraenoic acid n-6 → AMP + Diphosphate + Tetracosatetraenoyl coenzyme A in the cytosol. Fatty-acid--CoA ligase, encoded by ACSL1.
- H2O + Tetracosatetraenoyl coenzyme A → CoA + H+ + Tetracosatetraenoic acid n-6 in the cytosol. Palmitoyl Coenzyme A Hydrolase, encoded by ACOT7 or ACOT2 or BAAT or ACOT4 or ACOT1 or ACOT6 or LOC344967.
- ATP + CoA + Tetracosapentaenoic acid, n-3 → AMP + Diphosphate + Tetracosapentaenoyl coenzyme A, n-3 in the cytosol. Fatty-acid--CoA ligase, encoded by ACSL1.
- H2O + Tetracosapentaenoyl coenzyme A, n-3 → CoA + H+ + Tetracosapentaenoic acid, n-3 in the cytosol. Palmitoyl Coenzyme A Hydrolase, encoded by ACOT7 or ACOT2 or BAAT or ACOT4 or ACOT1 or ACOT6 or LOC344967.
- ATP + CoA + Tetracosahexaenoic acid, n-3 → AMP + Diphosphate + Tetracosahexaenoyl coenzyme A in the cytosol. Fatty-acid--CoA ligase, encoded by ACSL1.
- H2O + Tetracosahexaenoyl coenzyme A → CoA + H+ + Tetracosahexaenoic acid, n-3 in the cytosol. Palmitoyl Coenzyme A Hydrolase, encoded by ACOT7 or ACOT2 or BAAT or ACOT4 or ACOT1 or ACOT6 or LOC344967.
- ATP + CoA + Hexadecenoate (n-C16:1) → AMP + Hexadecenoyl-CoA (n-C16:1CoA) + Diphosphate in the cytosol. Fatty acid  CoA ligase  hexadecenoate, encoded by ACSL1 or ACSBG2.
- H2O + Hexadecenoyl-CoA (n-C16:1CoA) → CoA + H+ + Hexadecenoate (n-C16:1) in the cytosol. Fatty-acid-CoA thioesterase (hexadecenoate), encoded by ACOT7 or ACOT2 or BAAT or ACOT4 or ACOT1 or ACOT6 or LOC344967.

Subsystem: Fatty acid oxidation